A microbial biotransformation rule
N, N-disubstituted Amide -> N-substituted Amide + Aldehyde or Ketone
N-substituted Urea derivative -> Urea derivative + Aldehyde or Ketone
N,N-disubstituted Urea derivative -> N-substituted Urea derivative + Aldehyde or Ketone
Aerobic Likelihood: Neutral
EAWAG-BBD Reaction(s):
- Alachlor (CCc1cccc(CC)c1N(COC)C(=O)CCl) + H2O => 2-Chloro-2',6'-diethylacetanilide (CCc1cccc(CC)c1NC(=O)CCl) + Formaldehyde (C=O) + CH3OH; catalysed by alachlor hydrolase (EC 3.3.2.-); reference: Duraes Sette L, Mendonca Alves Da Costa LA, Marsaioli AJ, Manfio GP. Appl Microbiol Biotechnol (2004) 64(5): 712-7.
- Caffeine (CN1C=NC2=C1C(=O)N(C)C(=O)N2C) + NAD(P)H + H+ + O2 => Paraxanthine (Cn1cnc2[nH]c(=O)n(C)c(=O)c12) + NAD(P)+ + H2O + CH2O; catalysed by caffeine demethylase (EC 1.13.12.-); reference: Mazzafera P. Front Biosci (2004) 9: 1348-59.
- Caffeine (CN1C=NC2=C1C(=O)N(C)C(=O)N2C) + NAD(P)H + H+ + O2 => Theobromine (Cn1cnc2n(C)c(=O)[nH]c(=O)c12) + NAD(P)+ + H2O + CH2O; catalysed by caffeine demethylase (EC 1.13.12.-); reference: Mazzafera P. Front Biosci (2004) 9: 1348-59.
- Diazepam (CN1c2ccc(Cl)cc2C(=NCC1=O)c1ccccc1) => 7-Chloro-5-phenyl-3H-1,4-benzodiazepin-2-one (Clc1ccc2NC(=O)CN=C(c3ccccc3)c2c1) + CH2; catalysed by no enzyme named; reference: Ambrus G, Albrecht K, Horvath G. Acta Microbiol Acad Sci Hung (1975) 22(2): 145-52.
- N,N-Diethyl-m-toluamide (CCN(CC)C(=O)c1cccc(C)c1) + H2O => m-Toluamide (CCNC(=O)c1cccc(C)c1) + 2H++2e-+C2H4O; catalysed by deet-dehydrogenase (EC 1.5.99.-); reference: Helbling DE, Hollender J, Kohler HP, Singer H, Fenner K. Environ Sci Technol (2010) 44(17): 6621-7.
- 2-Hydroxy-2',6'-diethyl-N-acetanilide (CCc1cccc(CC)c1N(COC)C(=O)CO) + H2O => Formaldehyde (C=O) + N-(2,6-Diethylphenyl)-2-hydroxyacetamide (CCc1cccc(CC)c1NC(=O)CO) + CH3OH; catalysed by 2-hydroxy-2',6'-diethyl-N-acetanilide hydrolase (EC 3.3.2.-); reference: Duraes Sette L, Mendonca Alves Da Costa LA, Marsaioli AJ, Manfio GP. Appl Microbiol Biotechnol (2004) 64(5): 712-7.
- Hydroxymonodemethylisoproturon (CNC(=O)Nc1ccc(cc1)C(C)(C)O) + H2O => 4'-(2-Hydroxyisopropyl)phenylurea (CC(C)(O)c1ccc(NC(N)=O)cc1) + Formaldehyde (C=O) + 2H+ + 2e-; catalysed by hydroxymonomethylisoproturon dimethylaminedehydrogenase (EC 1.5.99.-); reference: Perrin-Ganier C, Schiavon F, Morel JL, Schiavon M. Chemosphere (2001) 44(4): 887-92.
- N-Isopropylacetanilide (CC(C)N(C(C)=O)c1ccccc1) + O2 + 2H+ + 2e- => Acetanilide (CC(=O)Nc1ccccc1) + Acetone (CC(C)=O) + H2O; catalysed by N-isopropylacetaniline monooxygenase (EC 1.14.-.-); reference: Martin M, Mengs G, Allende JL, Fernandez J, Alonso R, Ferrer E. Appl Environ Microbiol (1999) 65(2): 802-6.
- Isoproturon (CC(C)c1ccc(NC(=O)N(C)C)cc1) + H2O => Formaldehyde (C=O) + Monodemethylisoproturon (CNC(=O)Nc1ccc(cc1)C(C)C) + 2H+ + 2e-; catalysed by isoproturon dimethylaminedehydrogenase (EC 1.5.99.-); reference: Perrin-Ganier C, Schiavon F, Morel JL, Schiavon M. Chemosphere (2001) 44(4): 887-92.
- 1-Methylxanthine (Cn1c(=O)[nH]c2nc[nH]c2c1=O) + NAD(P)H + H+ + O2 => Xanthine (O=c1[nH]c2nc[nH]c2c(=O)[nH]1) + NAD(P)+ + H2O + CH2O; catalysed by heteroxanthine demethylase (EC 1.14.13.128); reference: Asano, Y., Komeda, T., & Yamada, H. (1993). Microbial Production of Theobromine from Caffeine. Bioscience, biotechnology, and biochemistry, 57(8), 1286-1289.
- 3-Methylxanthine (Cn1c2nc[nH]c2c(=O)[nH]c1=O) + NAD(P)H + H+ + O2 => Xanthine (O=c1[nH]c2nc[nH]c2c(=O)[nH]1) + NAD(P)+ + H2O + CH2O; catalysed by heteroxanthine demethylase (EC 1.14.13.128); reference: Asano, Y., Komeda, T., & Yamada, H. (1993). Microbial Production of Theobromine from Caffeine. Bioscience, biotechnology, and biochemistry, 57(8), 1286-1289.
- Monodemethylisoproturon (CNC(=O)Nc1ccc(cc1)C(C)C) + H2O => Formaldehyde (C=O) + Didemethylisoproturon (CC(C)c1ccc(NC(N)=O)cc1) + 2H+ + 2e-; catalysed by monodemethylisoproturon dimethylaminedehydrogenase (EC 1.5.99.-); reference: Perrin-Ganier C, Schiavon F, Morel JL, Schiavon M. Chemosphere (2001) 44(4): 887-92.
- Paraxanthine (Cn1cnc2[nH]c(=O)n(C)c(=O)c12) + 2H+ + 2e- + O2 => 7-Methylxanthine (Cn1cnc2[nH]c(=O)[nH]c(=O)c12) + H2O + CH2O; catalysed by paraxanthine demethylase (EC 1.13.12.-); reference: Mazzafera P. Front Biosci (2004) 9: 1348-59.
- Theobromine (Cn1cnc2n(C)c(=O)[nH]c(=O)c12) + NAD(P)H + H+ + O2 => 7-Methylxanthine (Cn1cnc2[nH]c(=O)[nH]c(=O)c12) + NAD(P)+ + H2O + CH2O; catalysed by theobromine demethylase (EC 1.13.12.-); reference: Mazzafera P. Front Biosci (2004) 9: 1348-59.
- Theophylline (Cn1c2nc[nH]c2c(=O)n(C)c1=O) + NAD(P)H + H+ + O2 => 1-Methylxanthine (Cn1c(=O)[nH]c2nc[nH]c2c1=O) + NAD(P)+ + H2O + CH2O; catalysed by theophylline demethylase (EC 1.13.12.-); reference: Hakil, M., Denis, S., Viniegra-Gonzalez, G., & Augur, C. (1998). Degradation and Product Analysis of Filamentous Fungi. Enzyme and Microbial Technology, 22(5), 355-359.
- Theophylline (Cn1c2nc[nH]c2c(=O)n(C)c1=O) + NAD(P)H + H+ + O2 => 3-Methylxanthine (Cn1c2nc[nH]c2c(=O)[nH]c1=O) + NAD(P)+ + H2O + CH2O; catalysed by theophylline demethylase (EC 1.13.12.-); reference: Hakil, M., Denis, S., Viniegra-Gonzalez, G., & Augur, C. (1998). Degradation and Product Analysis of Filamentous Fungi. Enzyme and Microbial Technology, 22(5), 355-359.
Comments:
Oxidative removal of an aliphatic R group from a secondary or tertiary urea or amide nitrogen. An aldehyde is produced if the leaving R group is attached through a primary carbon. A ketone is produced if the leaving R group is attached through a secondary carbon. Oxidative cleavage of the C-N bond in amides and ureas are covered by a single rule, since there is no chemical reason to divide them. Cleavage of urea derivatives occurs between the N and the C with the most positive partial charge. Rule will produce cis products in rings with double bonds.
Similarities:
bt0067: secondary Amide --> Carboxylate + primary Amine
bt0068: N-substituted Urea derivative --> Carbamate + primary Amine
bt0430: tertiary Amide --> Carboxylate + secondary Amine
Enzymes whose known reactions match this rule in silico (enviLink): theophylline demethylase (EC 1.13.12.-); N-isopropylacetaniline monooxygenase (EC 1.14.-.-); heteroxanthine demethylase (EC 1.14.13.128); methylxanthine N1-demethylase (EC 1.14.13.178); methylxanthine N3-demethylase (EC 1.14.13.179); deet-dehydrogenase (EC 1.5.99.-); 2-hydroxy-2`,6`-diethyl-N-acetanilide hydrolase (EC 3.3.2.-).

Rule bt0243: N-substituted Amide -> Amide + Aldehyde or Ketone.